Relations of Homo sapiens TOP1MT in Comparative Toxicogenomics Database, through Pathway Commons
This database curates links between chemicals and genes. Its gene-to-gene pairs are inferred by rule, often only because both genes are linked to the same chemical, so the cited papers may not show a direct effect.

TOP1MT has its expression controlled by INS [PMID 28628672].
TOP1MT is affected by 3-isobutyl-1-methyl-7H-xanthine [PMID 28628672]; benzatropine [PMID 34122009]; bisphenol A [PMID 22576693, 28505145, 30816183, 31601247, 32528016, 33221593 and 1 more]; bisphenol F [PMID 28628672]; carbamazepine [PMID 25979313]; cisplatin [PMID 27392435]; clozapine [PMID 34122009]; crocidolite asbestos [PMID 29523930]; dexamethasone [PMID 28628672]; disodium selenite [PMID 18175754]; fulvestrant [PMID 31601247]; indometacin [PMID 28628672]; sunitinib [PMID 31533062]; thapsigargin [PMID 22378314]; tunicamycin [PMID 22378314]; valproic acid [PMID 25979313, 29154799].